MNXR178792: TRANS-RXNAVI-26433.ce.brachyexp.CPD0-1300_CPD0-1300

Reaction: D-galactal [side 1] = D-galactal [side 2]
Mass and charge balanced. Transport between compartments.
Compounds:
- D-galactal (MNXM48444; chebi:63139), C6H10O4, charge 0, SMILES OC[C@H]1OC=C[C@@H](O)[C@H]1O

The same reaction in each source database:
- ModelSEED rxn29461 (TRANS-RXNAVI-26433.ce.brachyexp.CPD0-1300_CPD0-1300): 1,5-anhydro-2-deoxy-D-lyxo-hex-1-enitol [outside] = 1,5-anhydro-2-deoxy-D-lyxo-hex-1-enitol [inside]
